Drug group: Urapidil
KEGG drug group DG00257

[Class]
- Cardiovascular agent
- DG01739  Peripherally-acting antiadrenergic
- DG01466  Adrenergic receptor antagonist
- DG01465  alpha-Adrenergic receptor antagonist
- DG01457  alpha1-Adrenergic receptor antagonist
- Metabolizing enzyme substrate
- DG01644  CYP2D6 substrate

[Members]
- D01333  Urapidil (JP17/INN)  <JP>
- D08662  Urapidil hydrochloride

[Comment]
- ATC code: C02CA06
